# PPIA-RB1 complex

Organism: Homo sapiens
Source: CORUM
Cell line: Jurkat cells
Purification: two hybrid; coimmunoprecipitation; gst pull down
Reference: PMID 12210730

Ectopic expression of RB (RB1) in Jurkat cells partially impedes the ability of cyclosporin A (CsA) to suppress the activation of nuclear factor of activated T cells (NFAT) induced by phorbol ester and ionomycin. This suggests that RB may interfere with the inhibitory effect of cyclosporin A on T lymphocyte activation. RB1 that co-immunoprecipitates with PPIA appears to be primarily the hypophosphorylated form of RB1.

Subunits (2):
- PPIA (peptidylprolyl isomerase A): Peptidyl-prolyl cis-trans isomerase A
- RB1 (RB transcriptional corepressor 1): Retinoblastoma-associated protein

Functions: nucleus; cytoplasm; regulation of T cell activation; regulation of calcineurin-NFAT signaling cascade
Drugs: Using immunoprecipitation experiments in Jurkat cells, it was shown that ciclosporin inhibits the formation of the PPIA-RB1 complex in the cytoplasm but not in the nucleus (PMID: 12210730).
